Pathway: glycolysis
Organism: Picosynechococcus sp. (strain ATCC 27264 / PCC 7002 / PR-6) (Agmenellum quadruplicatum)

Class: Carbohydrate degradation

Sub-pathway: D-glyceraldehyde 3-phosphate from glycerone phosphate
Step 1 of 1: Triosephosphate isomerase, gene tpiA (SYNPCC7002_A0595), UniProt B1XPX4, EC 5.3.1.1
  D-glyceraldehyde 3-phosphate = dihydroxyacetone phosphate [RHEA:18585]
  Location: Cytoplasm
  Function: Involved in the gluconeogenesis. Catalyzes stereospecifically the conversion of dihydroxyacetone phosphate (DHAP) to D-glyceraldehyde-3-phosphate (G3P).
  Evidence for the pathway: by sequence model

Sub-pathway: pyruvate from D-glyceraldehyde 3-phosphate
Step 2 of 5: Phosphoglycerate kinase, gene pgk (SYNPCC7002_A1585), UniProt B1XNQ1, EC 2.7.2.3
  (2R)-3-phosphoglycerate + ATP = (2R)-3-phospho-glyceroyl phosphate + ADP [RHEA:14801]
  Location: Cytoplasm
  Evidence for the pathway: by sequence model
Step 3 of 5: 2,3-bisphosphoglycerate-independent phosphoglycerate mutase, gene gpmI (SYNPCC7002_A2233), UniProt B1XJ47, EC 5.4.2.12
  (2R)-2-phosphoglycerate = (2R)-3-phosphoglycerate [RHEA:15901]
  Cofactors: Mn(2+)
  Evidence for the pathway: by sequence model
Step 4 of 5: Enolase, gene eno (SYNPCC7002_A0073), UniProt B1XLD0, EC 4.2.1.11
  (2R)-2-phosphoglycerate = phosphoenolpyruvate + H2O [RHEA:10164]
  Cofactors: Mg(2+)
  Location: Cytoplasm. Secreted. Cell surface
  Evidence for the pathway: by sequence model
